Reaction: L-alloisoleucyl-[CmaA peptidyl-carrier protein] + holo-[CmaD peptidyl-carrier protein] = holo-[CmaA peptidyl-carrier protein] + L-alloisoleucyl-[CmaD peptidyl-carrier protein]
Not balanced or not checked.
Compounds:
- L-alloisoleucyl-[CmaA peptidyl-carrier protein] (MNXM1090292; rheaG:11295)
- holo-[CmaD peptidyl-carrier protein] (MNXM1090294; rheaG:11299)
- holo-[CmaA peptidyl-carrier protein] (MNXM1090293; rheaG:11297)
- L-alloisoleucyl-[CmaD peptidyl-carrier protein] (MNXM1090295; rheaG:11300)

The same reaction in each source database:
- Rhea: holo-[CmaD peptidyl-carrier protein] + L-alloisoleucyl-[CmaA peptidyl-carrier protein] = L-alloisoleucyl-[CmaD peptidyl-carrier protein] + holo-[CmaA peptidyl-carrier protein]

Names: L-allo-isoleucyltransferase
EC numbers: 2.3.2.28 (L-allo-isoleucyltransferase)
Source identifiers: Rhea 45628
MetaNetX MNXR168710
